A drug

## Properties
  Formula: C22H27ClF2O4
  Exact mass: 428.1566
  Mol weight: 428.89

## Efficacy
  Anti-inflammatory, Glucocorticoid receptor agonist

## Targets
  NR3C1 (GR)

## Pathways of the targets
  Neuroactive ligand-receptor interaction (hsa04080)

## Class
  Anti-inflammatory
  DG01955  Corticosteroid
  DG02068  Glucocorticoid

Name of this drug: Ulobetasol (INN)
KEGG drug D08660
Also called: Halobetasol

## Classification
  Anatomical Therapeutic Chemical (ATC) classification > D DERMATOLOGICALS > D07 CORTICOSTEROIDS, DERMATOLOGICAL PREPARATIONS > D07A CORTICOSTEROIDS, PLAIN > D07AC Corticosteroids, potent (group III) > D07AC21 Ulobetasol
  Drug groups > Anti-inflammatory > DG01955  Corticosteroid > DG02068  Glucocorticoid > DG00421  Halobetasol
  Target-based classification of drugs > Nuclear receptors > Estrogen like receptors > 3-Ketosteroid receptor > NR3C1 (GR)

## Comment
  ATC code: D07AC21
  Chemical structure group: DG00421
  Product (DG00421): D04409<US>
  Product (mixture): D11932<US>

## Cross-references
  CAS: 98651-66-2
  PubChem: 96025343
  LigandBox: D08660
